EC 1.1.3.2: L-lactate oxidase (BRENDA) (part 1 of 2)
Synonyms: AvLOX, L-lactate oxidase, LctO, LOX
KEGG pathways: Glyoxylate and dicarboxylate metabolism

Xu, P.; Yano, T.; Yamamoto, K.; Suzuki, H.; Kumagai, H. Characterization of a lactate oxidase from a strain of gram negative bacterium from soil (1996), Appl. Biochem. Biotechnol., 56, 277-288.
Organisms: Gram-negative soil bacterium, Gram-negative soil bacterium KY6
Substrates and products: (R)-lactate + 2,6-dichlorophenolindophenol -> ? (no decarboxylation) [Gram-negative soil bacterium, Gram-negative soil bacterium KY6]; (S)-lactate + 2,6-dichlorophenolindophenol -> pyruvate + ? (no decarboxylation) [Gram-negative soil bacterium, Gram-negative soil bacterium KY6]; glycolate + 2,6-dichlorophenolindophenol -> ? (no decarboxylation) [Gram-negative soil bacterium, Gram-negative soil bacterium KY6]; L-2-hydroxyisocaproate + 2,6-dichlorophenolindophenol -> ? (no decarboxylation) [Gram-negative soil bacterium, Gram-negative soil bacterium KY6]; L-malic acid + 2,6-dichlorophenolindophenol -> ? (no decarboxylation) [Gram-negative soil bacterium]; lactate + 2,6-dichlorophenolindophenol -> ? (no decarboxylation) [Gram-negative soil bacterium, Gram-negative soil bacterium KY6]
Cofactors: FMN [Gram-negative soil bacterium]
Activators (+): EDTA (40% activation at 1 mM) [Gram-negative soil bacterium]
Inhibitors (-): (R)-lactate (at concentrations higher than 10 mM) [Gram-negative soil bacterium]; FeSO4 (86% inhibition at 1 mM) [Gram-negative soil bacterium]; HgCl2 (28% inhibition at 1 mM) [Gram-negative soil bacterium]; iodoacetate (33% inhibition at 1 mM) [Gram-negative soil bacterium]; L-leucine (29% inhibition at 1 mM) [Gram-negative soil bacterium]; L-phenylalanine (28% inhibition at 1 mM) [Gram-negative soil bacterium]; Lactate (at concentrations higher than 20 mM) [Gram-negative soil bacterium]; MnSO4 (47% inhibition at 1 mM) [Gram-negative soil bacterium]; p-chloromercuribenzoate (21% inhibition at 1 mM) [Gram-negative soil bacterium]; ZnSO4 (28% inhibition at 1 mM) [Gram-negative soil bacterium]
KM: 0.14 mM for (R)-lactate [Gram-negative soil bacterium]; 0.2 mM for Lactate [Gram-negative soil bacterium]
Subunits: ? * 45000, SDS-PAGE [Gram-negative soil bacterium]
Molecular weight: 45000 Da (? * 45000, SDS-PAGE) [Gram-negative soil bacterium]; 204000 Da (gel filtration) [Gram-negative soil bacterium]
pH optimum: 7.7 [Gram-negative soil bacterium]
Temperature optimum: 70 °C [Gram-negative soil bacterium]
pH stability: 5.7-9.5 (stable for 24 h at 4°C) [Gram-negative soil bacterium]
Thermal stability: 45 °C (stable for 10 min) [Gram-negative soil bacterium]; 55 °C (50% activity after 10 min) [Gram-negative soil bacterium]

Leiros, I.; Wang, E.; Rasmussen, T.; Oksanen, E.; Repo, H.; Petersen, S.B.; Heikinheimo, P.; Hough, E. The 2.1 A structure of Aerococcus viridans L-lactate oxidase (LOX) (2006), Acta Crystallogr. Sect. F, 62, 1185-1190 .
Organisms: Aerococcus viridans
Protein: Q44467
Cofactors: FMN (FMN is positioned deep down in the funnel-shaped substrate-binding site, behind (or underneath) the substrate when it is bound. Residues Tyr40, Pro93, Gln144, Tyr146, Thr172, Lys241, Asp296, Arg300 and Arg320 are involved in binding)
Crystal structure: to 2.1 A resolution. LOX crystallizes as two tightly packed tetramers in the asymmetric unit, each having fourfold symmetry. Residues Tyr40, Arg268, His265, Tyr146 and Asp174 are involved in substrate binding
Names used: LOX

Gibello, A.; Collins, M.D.; Dominguez, L.; Fernandez-Garayzabal, J.F.; Richardson, P.T. Cloning and analysis of the L-lactate utilization genes from Streptococcus iniae (1999), Appl. Environ. Microbiol., 65, 4346-4350 .
Organisms: Streptococcus iniae
Protein: lctO (O33655)
Expression: up-regulated (expression is induced upon growth on lactate)
Subunits: x * 44700, calculated, x * 48000, SDS-PAGE
Names used: LctO

Nawawi, R.; Baiano, J.; Kvennefors, E.; Barnes, A. Host-directed evolution of a novel lactate oxidase in Streptococcus iniae isolates from barramundi (Lates calcarifer) (2009), Appl. Environ. Microbiol., 75, 2908-2919 .
Organisms: Streptococcus iniae
Protein: DQ08_07070 (A9QH69)
Inhibitors (-): Lactate (growth rates of Streptococcus iniae expressing the type 2 enzyme are not reduced at lactate concentrations of 0.3% and 0.5%, whereas a strain expressing the type 1 enzyme exhibits reduced growth rates at these lactate concentrations)
Variants: gene variant type 2 reveals a 51-nucleotide insertion in LctO, resulting in a 17-amino-acid repeat in the gene product, and formation of an extra loop in the monomeric protein structure. Upon expression in Escherichia coli, the higher-molecular-weight type 2 enzyme exhibits higher activity. Growth rates of Streptococcus iniae expressing the type 2 enzyme are not reduced at lactate concentrations of 0.3% and 0.5%, whereas a strain expressing the type 1 enzyme exhibits reduced growth rates at these lactate concentrations
Cloning: expression in Escherichia coli

Duncan, J.D.; Wallis, J.O.; Azari, M.R. Purification and properties of Aerococcus viridans lactate oxidase (1989), Biochem. Biophys. Res. Commun., 164, 919-926 .
Organisms: Aerococcus viridans
Protein: Q44467
Substrates and products: (S)-lactate + O2 -> pyruvate + H2O2; enzyme is highly specific for L-lactate. No substrates: D-lactate, glycolate and DL-2-hydroxybutanoate
Cofactors: FMN
Inhibitors (-): Bromopyruvate (irreversible inactivation); D-lactate (competitive); DL-2-Hydroxybutanoate (competitive); glycolate (competitive); oxalate (competitive)
Ki: 1.2 mM for glycolate (pH 7.0, 37°C); 2.9 mM for D-lactate (pH 7.0, 37°C); 5.3 mM for oxalate (pH 7.0, 37°C); 15 mM for DL-2-Hydroxybutanoate (pH 7.0, 37°C)
KM: 0.43 mM for (S)-lactate (pH 7.0, 37°C)
Specific activity: 272 µmol/min/mg (pH 7.0, 37°C)
Subunits: tetramer (4 * 44000, SDS-PAGE)
Molecular weight: 162000 Da (gel filtration)

Umena, Y.; Yorita, K.; Matsuoka, T.; Kita, A.; Fukui, K.; Morimoto, Y. The crystal structure of L-lactate oxidase from Aerococcus viridans at 2.1 A resolution reveals the mechanism of strict substrate recognition (2006), Biochem. Biophys. Res. Commun., 350, 249-256 .
Organisms: Aerococcus viridans
Protein: Q44467
Crystal structure: to 2.1 A resolution. The LOX monomer structure has a typical alpha8/beta8 motif. Five residues around the FMN prosthetic group of LOX, act synergistically to discriminate between the L/D configurations of lactate. Space group I422 with unit-cell parameters a = b = 191.096 A , c = 194.497A and a = b = c = 90 with four monomers per asymmetric unit

Li, S.J.; Umena, Y.; Yorita, K.; Matsuoka, T.; Kita, A.; Fukui, K.; Morimoto, Y. Crystallographic study on the interaction of L-lactate oxidase with pyruvate at 1.9 Angstrom resolution (2007), Biochem. Biophys. Res. Commun., 358, 1002-1007 .
Organisms: Aerococcus viridans
Protein: Q44467
Crystal structure: in complex with pyruvate, to 1.9 A resolution. One pyruvate molecule binds to the active site and locates near the N5 position of FMN for subunits, A, B, and D in the asymmetric unit. The pyruvate molecule is stabilized by the interaction of its carboxylate group with the side-chain atoms of Tyr40, Arg181, His265, and Arg268, and of its keto-oxygen atom with the side-chain atoms of Tyr146, Tyr215, and His265

Maeda-Yorita, K.; Aki, K.; Sagai, H.; Misaki, H.; Massey, V. L-lactate oxidase and L-lactate monooxygenase mechanistic variations on a common structural theme (1995), Biochimie, 77, 631-642 .
Organisms: Aerococcus viridans
Protein: Q44467
Substrates and products: (S)-lactate + O2 -> pyruvate + H2O2; contrary to lactate monooxygenase, with lactate oxidase the complex of reduced flavin enzyme and pyruvate dissociates rapidly, with the result that it is the free reduced flavin form of the enzyme that reacts with O2, to give the observed products, pyruvate and H2O2
Cofactors: FMN
KM: 0.00034 mM for (S)-lactate (pH 7.0, 4°C); 0.00094 mM for (S)-lactate (pH 7.0, 25°C)
kcat: 31 s-1 for (S)-lactate (pH 7.0, 4°C); 280 s-1 for (S)-lactate (pH 7.0, 25°C)
Specific activity: 210 µmol/min/mg (pH 7.0, 37°C)
Subunits: dimer (2 * 40000, SDS-PAGE and calculated)
Molecular weight: 80000 Da (gel filtration)
Cloning: expression in Escherichia coli

Morimoto, Y.; Yorita, K.; Aki, K.; Misaki, H.; Massey, V. L-lactate oxidase from Aerococcus viridans crystallized as an octamer. Preliminary X-ray studies (1998), Biochimie, 80, 309-312 .
Organisms: Aerococcus viridans
Protein: Q44467
Crystal structure: to 3.0 A resolution, space group P212121 with unit cell parameters a = 118.4 A, b = 138.4 A, c = 104.6 A. The enzyme may exist as an octameric form with noncrystallographic two- and four-fold axes in the center of the octamer

Unterweger, B.; Stoisser, T.; Leitgeb, S.; Birner-Gruenberger, R.; Nidetzky, B. Engineering of Aerococcus viridans L-lactate oxidase for site-specific PEGylation characterization and selective bioorthogonal modification of a S218C mutant (2012), Bioconjug. Chem., 23, 1406-1414 .
Organisms: Aerococcus viridans
Protein: Q44467
Variants: S218C (introduction of a site for chemical modification, about 50% of wild-type activity)
Cloning: expression in Escherichia coli
Application: biotechnology (coupling of mutant S218C in 94% yield to maleimide-activated methoxypoly(ethylene glycol) 5000. PEGylation causes about 30% small decrease in the specific activity of the S218C mutant, and it does not change the protein stability)

Aki, K.; Yorita, K.; Massey, V. Thermodynamic properties of L-lactate oxidase reconstituted with modified flavins (2000), Biofactors, 11, 115-116 .
Organisms: Aerococcus viridans
Protein: Q44467
Substrates and products: redox potential difference is a dominant factor in determing rate of reduction. The enzyme reconstituted with a series of flavins modified at 6 or 8 position of the isoalloxazine ring shows a close linear relationship between reduction rate constant and redox potential in the ranges of -250 mV to -100 mV when L-lactate is used as substrate. The reconstituted enzyme shows a close linear relationship in the ranges of -150 mV to +100 mV when L-mandelate is used as substrate
Cofactors: FMN (The standard redox potentials of enzyme-FMN/enzyme-FMNH and enzyme-FMNH/enzyme-FMNH2 are -95 mV and -161 mV, respectively, at pH 7.0, 25°C in 0.01 M imidazol buffer)

Hiraka, K.; Kojima, K.; Lin, C.E.; Tsugawa, W.; Asano, R.; La Belle, J.T.; Sode, K. Minimizing the effects of oxygen interference on l-lactate sensors by a single amino acid mutation in Aerococcus viridans L-lactate oxidase (2018), Biosens. Bioelectron., 103, 163-170 .
Organisms: Aerococcus viridans
Protein: Q44467
Variants: A96L (engineering the enzyme in order to minimize the effects of oxygen interference on sensor strips. Mutant A96L shows a drastic reduction in oxidase activity using molecular oxygen as the electron acceptor and a small increase in dehydrogenase activity employing an artificial electron acceptor. After immobilization on a screen-printed carbon electrode and under argon or atmospheric conditions, the response current increases linearly from 0.05 to 0.5 mM L-lactate for both wild-type and mutant A96L. Under atmospheric conditions, the response of wild-type electrode is suppressed by 9-12% due to oxygen interference. The mutant maintains 56-69% of the response current at the same L-lactate level and minimizes the relative bias error to -19% from -49% of wild-type)
Application: analysis (engineering the enzyme in order to minimize the effects of oxygen interference on sensor strips. Mutant A96L shows a drastic reduction in oxidase activity using molecular oxygen as the electron acceptor and a small increase in dehydrogenase activity employing an artificial electron acceptor. After immobilization on a screen-printed carbon electrode and under argon or atmospheric conditions, the response current increases linearly from 0.05 to 0.5 mM L-lactate for both wild-type and mutant A96L. Under atmospheric conditions, the response of wild-type electrode is suppressed by 9-12% due to oxygen interference. The mutant maintains 56-69% of the response current at the same L-lactate level and minimizes the relative bias error to -19% from -49% of wild-type)

Berger, A.; Blum, L. Enhancement of the response of a lactate oxidase/peroxidase-based fiberoptic sensor by compartmentalization of the enzyme layer (1994), Enzyme Microb. Technol., 16, 979-984 .
Organisms: Pediococcus sp.
Source tissue: commercial preparation
Application: analysis (development of a bienzyme fiberoptic sensor for flow injection analysis of L-lactate using lactate oxidase and peroxidase immobilized on a polyamide membrane. Hydrogen peroxide generated by lactate oxidase is substrate of peroxidase in presence of luminol. For the sensor strip, the detection limit is 250 pmol lactate, with 1.7% variation for 10 replicates using 6.25 nmol lactate)

Stoisser, T.; Klimacek, M.; Wilson, D.K.; Nidetzky, B. Speeding up the product release a second-sphere contribution from Tyr191 to the reactivity of L-lactate oxidase revealed in crystallographic and kinetic studies of site-directed variants (2015), FEBS J., 282, 4130-4140 .
Organisms: Aerococcus viridans
Protein: Q44467
Substrates and products: (S)-lactate + O2 -> pyruvate + H2O2
KM: 0.08 mM for (S)-lactate (mutant Y191F, pH 6.5, 20°C); 0.5 mM for (S)-lactate (wild-type, pH 6.5, 20°C); 1.5 mM for (S)-lactate (mutant Y191L, pH 6.5, 20°C); 46 mM for (S)-lactate (mutant Y191A, pH 6.5, 20°C)
kcat: 5 s-1 for (S)-lactate (mutant Y191A, pH 6.5, 20°C); 7.5 s-1 for (S)-lactate (mutant Y191L, pH 6.5, 20°C); 22 s-1 for (S)-lactate (mutant Y191F, pH 6.5, 20°C); 88 s-1 for (S)-lactate (wild-type, pH 6.5, 20°C)
Variants: Y191A (28fold decrease in release of pyruvate, , binding of L-lactate is strongly affected); Y191F (4.7fold decrease in release of pyruvate); Y191L (19fold decrease in release of pyruvate, binding of L-lactate is strongly affected)
Crystal structure: 1.9 A crystal structure, Y191F variant bound with FMN and pyruvate. Mutation has a strictly locally disruptive effect

Stoisser, T.; Rainer, D.; Leitgeb, S.; Wilson, D.K.; Nidetzky, B. The Ala95-to-Gly substitution in Aerococcus viridans l-lactate oxidase revisited - structural consequences at the catalytic site and effect on reactivity with O2 and other electron acceptors (2015), FEBS J., 282, 562-578 .
Organisms: Aerococcus viridans
Protein: Q44467
Substrates and products: (S)-2-hydroxybutanoate + O2 -> 2-oxobutanoate + H2O2; (S)-lactate + O2 -> pyruvate + H2O2; (S)-mandelic acid + O2 -> phenylpyruvate + H2O2
KM: detailed analysis of reductive and oxidative half-reaction
kcat: 140 s-1 for (S)-lactate (mutant A95G, pH 6.5, 20°C); 140 s-1 for (S)-lactate (wild-type, pH 6.5, 20°C)
Variants: A95G (mutant is 3fold more reactive towards 2,6-dichlorophenol-indophenol than O2, whereas wildtype is 14fold more reactive towards O2 than 2,6-dichlorophenol-indophenol. Substituted 1,4-benzoquinones are up to 5fold better electron acceptors for reaction with L-lactate-reduced A95G variant than wild-type)
Crystal structure: mutant A95G in complex with pyruvate, to 1.65 A resolution. Mutation leads to increased steric volume available in the active site
Cloning: expression in Escherichia coli

de Bari, L.; Valenti, D.; Atlante, A.; Passarella, S. L-lactate generates hydrogen peroxide in purified rat liver mitochondria due to the putative L-lactate oxidase localized in the intermembrane space (2010), FEBS Lett., 584, 2285-2290 .
Organisms: Rattus norvegicus
Inhibitors (-): NAD+ (competitive)
Localisation: mitochondrion (intermembrane space. H2O2 is produced independently on the respiratory chain with 1:1 stoichiometry with pyruvate, due to a putative flavin-dependent L-lactate oxidase restricted to the intermembrane space)
Source tissue: liver

Yorita, K.; Aki, K.; Ohkuma-Soyejima, T.; Kokubo, T.; Misaki, H.; Massey, V. Conversion of L-lactate oxidase to a long chain alpha-hydroxyacid oxidase by site-directed mutagenesis of alanine 95 to glycine (1996), J. Biol. Chem., 271, 28300-28305 .
Organisms: Aerococcus viridans
Protein: Q44467
Substrates and products: (S)-mandelic acid + O2 -> phenylpyruvate + H2O2; 2-hydroxybutanoate + O2 -> 2-oxobutanoate + H2O2; 2-hydroxypentanoate + O2 -> 2-oxopentanoate + H2O2; glycerate + O2 -> hydroxypyruvate + H2O2; L-lactate + O2 -> pyruvate + H2O2
KM: 0.3 mM for (S)-mandelic acid (wild-type, pH 7.0, 25°C); 0.87 mM for L-lactate (wild-type, pH 7.0, 25°C); 5 mM for glycerate (wild-type, pH 7.0, 25°C); 5.5 mM for 2-hydroxypentanoate (wild-type, pH 7.0, 25°C); 6.75 mM for L-lactate (mutant A95G, pH 7.0, 25°C); 10 mM for 2-hydroxypentanoate (mutant A95G, pH 7.0, 25°C); 18 mM for 2-hydroxybutanoate (wild-type, pH 7.0, 25°C); 20 mM for (S)-mandelic acid (mutant A95G, pH 7.0, 25°C); 27 mM for 2-hydroxybutanoate (mutant A95G, pH 7.0, 25°C); 53 mM for glycerate (mutant A95G, pH 7.0, 25°C)
kcat: 0.0033 s-1 for (S)-mandelic acid (wild-type, pH 7.0, 25°C); 0.87 s-1 for glycerate (wild-type, pH 7.0, 25°C); 1.25 s-1 for 2-hydroxypentanoate (wild-type, pH 7.0, 25°C); 11 s-1 for 2-hydroxybutanoate (wild-type, pH 7.0, 25°C); 15.8 s-1 for (S)-mandelic acid (mutant A95G, pH 7.0, 25°C); 31.3 s-1 for glycerate (mutant A95G, pH 7.0, 25°C); 51.7 s-1 for 2-hydroxypentanoate (mutant A95G, pH 7.0, 25°C); 250 s-1 for L-lactate (mutant A95G, pH 7.0, 25°C); 283 s-1 for L-lactate (wild-type, pH 7.0, 25°C); 510 s-1 for 2-hydroxybutanoate (mutant A95G, pH 7.0, 25°C)
Variants: A95G (activity with L-lactate similar to wild-type, increased activity with longer chain L-alpha-hydroxyacids such as alpha-hydroxy-n-butyric acid, alpha-hydroxy-n-valeric acid, and also with L-mandelic acid. Reduction of the enzyme bound flavin by substrates is the rate-limiting step in A95G)

Streitenberger, S.A.; Lopez-Mas, J.A.; Sanchez-Ferrer, A.; Garcia-Carmona, F. Non-linear slow-binding inhibition of Aerococcus viridans lactate oxidase by Cibacron Blue 3GA (2001), J. Enzyme Inhib., 16, 301-312 .
Organisms: Aerococcus viridans, Aerococcus viridans ATCC 11563
Protein: D4YFM2 [Aerococcus viridans, Aerococcus viridans ATCC 11563]
Substrates and products: (S)-lactate + O2 -> pyruvate + H2O2 [Aerococcus viridans, Aerococcus viridans ATCC 11563]
Cofactors: FMN [Aerococcus viridans]
Inhibitors (-): (R)-lactate [Aerococcus viridans]; alpha-hydroxybutanoate [Aerococcus viridans]; Cibacron blue 3GA (at low concentrations, Cibacron Blue 3GA behaves as a dye-, pH- and time-dependent inhibitor, non-linear inhibition) [Aerococcus viridans]; glycolate [Aerococcus viridans]
Ki: 0.32 mM for glycolate (pH 7.0, 37°C) [Aerococcus viridans]; 9.04 mM for (R)-lactate (pH 7.0, 37°C) [Aerococcus viridans]; 42.4 mM for alpha-hydroxybutanoate (pH 7.0, 37°C) [Aerococcus viridans]
KM: 0.157 mM for (S)-lactate (pH 7.0, 37°C) [Aerococcus viridans]
Specific activity: 114.5 µmol/min/mg (pH 7.0, 37°C) [Aerococcus viridans]
Subunits: tetramer (4 * 48000, SDS-PAGE) [Aerococcus viridans]
Molecular weight: 187000 Da (gel filtration) [Aerococcus viridans]
pH optimum: 7 [Aerococcus viridans]

Furuichi, M.; Suzuki, N.; Dhakshnamoorhty, B.; Minagawa, H.; Yamagishi, R.; Watanabe, Y.; Goto, Y.; Kaneko, H.; Yoshida, Y.; Yagi, H.; Waga, I.; Kumar, P.K.; Mizuno, H. X-ray structures of Aerococcus viridans lactate oxidase and its complex with D-lactate at pH 4.5 show an alpha-hydroxyacid oxidation mechanism (2008), J. Mol. Biol., 378, 436-446 .
Organisms: Aerococcus viridans
Protein: Q44467
Crystal structure: native enzyme and its complex with D-lactate at pH 4.5. In the complex structure, the D-lactate resides in the substrate-binding site, but acitve site His265 flips far away from the D-lactate, as compared with its conformation in the unbound state at pH 8.0. The flip of His265 triggers a large structural rearrangement. The reductive half-reaction mechanism may release pyruvate through hydride transfer. In the oxidative half-reaction, His265 flips back, pushing molecular oxygen into the substrate-binding site as the second substrate, and the reverse reaction takes place to produce hydrogen peroxide

Arinbasarova, A.; Biryukova, E.; Suzina, N.; Medentsev, A. Synthesis and localization of L-lactate oxidase in yeasts Yarrowia lipolytica (2014), Microbiology, 83, 505-509 .
Organisms: Yarrowia lipolytica, Yarrowia lipolytica VKM Y-2378
Function: physiological function (L-lactategrown cells and cells grown on glucose and adapted to various stress conditions are similar, with increased mitochondria, elevated number and size of peroxisomes, and formation of lipid and polyphosphate inclusions) [Yarrowia lipolytica]
Expression: up-regulated (expression is induced during growth on L-lactate in the exponential growth phase and by growth on glucose after adaptation to stress conditions) [Yarrowia lipolytica]
Localisation: peroxisome [Yarrowia lipolytica]

Hackenberg, C.; Kern, R.; Huege, J.; Stal, L.J.; Tsuji, Y.; Kopka, J.; Shiraiwa, Y.; Bauwe, H.; Hagemann, M. Cyanobacterial lactate oxidases serve as essential partners in N2 fixation and evolved into photorespiratory glycolate oxidases in plants (2011), Plant Cell, 23, 2978-2990 .
Organisms: Chlamydomonas reinhardtii, Nostoc sp. PCC 7120 = FACHB-418
Protein: CHLRE_03g171300v5 (F8WQN2) (cf. EC 1.1.3.1, enzyme shows high L-lactate oxidase and low glycolate oxidase activities) [Chlamydomonas reinhardtii]; lox (Q8Z0C8) (cf. EC 1.1.3.1, enzyme shows high L-lactate oxidase and low glycolate oxidase activities) [Nostoc sp. PCC 7120 = FACHB-418]
Substrates and products: glycerate + O2 -> hydroxypyruvate + H2O2 (5.9% of the activity with L-lactate) [Nostoc sp. PCC 7120 = FACHB-418]; glyoxylate + O2 -> oxalate + H2O2 (15.3% of the activity with L-lactate) [Nostoc sp. PCC 7120 = FACHB-418]; L-lactate + O2 -> pyruvate + H2O2 [Nostoc sp. PCC 7120 = FACHB-418, Chlamydomonas reinhardtii]; no substrate: D-lactate. Poor substrate: glycolate [Nostoc sp. PCC 7120 = FACHB-418, Chlamydomonas reinhardtii]
KM: 0.039 mM for L-lactate (pH 8.0, 30°C) [Nostoc sp. PCC 7120 = FACHB-418]; 0.081 mM for L-lactate (pH 8.0, 30°C) [Chlamydomonas reinhardtii]
Function: physiological function (overexpression decreases the accumulation of toxic glycolate in a cyanobacterial photorespiratory mutant and restores its ability to grow in air. A lactate oxidase-deficient Nostoc sp. mutant grows normally in nitrate-containing medium but dies under N2-fixing conditions. The enzyme may primarily serve as an O2-scavenging enzyme to protect nitrogenase in extant N2-fixing cyanobacteria) [Nostoc sp. PCC 7120 = FACHB-418]
Variants: F212V (change in the active site to that of Arabidopsis thaliana glycolate oxidase 2, 25fold decrease in the L-lactate oxidase/glycolate oxidase activity ratio) [Nostoc sp. PCC 7120 = FACHB-418]; L112W (change in the active site to that of Arabidopsis thaliana glycolate oxidase 2, 2fold decrease in the L-lactate oxidase/glycolate oxidase activity ratio) [Nostoc sp. PCC 7120 = FACHB-418]; M82T (change in the active site to that of Arabidopsis thaliana glycolate oxidase 2, 10fold decrease in the L-lactate oxidase/glycolate oxidase activity ratio) [Nostoc sp. PCC 7120 = FACHB-418]; M82T/L112W/F212V (change in the active site to that of Arabidopsis thaliana glycolate oxidase 2, reverse the L-lactate oxidase/glycolate oxidase activity ratio) [Nostoc sp. PCC 7120 = FACHB-418]

Yorita, K.; Janko, K.; Aki, K.; Ghisla, S.; Palfey, B.A.; Massey, V. On the reaction mechanism of L-lactate oxidase quantitative structure-activity analysis of the reaction with para-substituted L-mandelates (1997), Proc. Natl. Acad. Sci. USA, 94, 9590-9595 .
Organisms: Aerococcus viridans
Protein: Q44467
Substrates and products: (S)-2-hydroxy-2-phenylacetate + O2 -> phenylpyruvate + H2O2; 2-hydroxy-2-(4-chlorophenyl)acetate + O2 -> (4-chlorophenyl)pyruvate + H2O2; 2-hydroxy-2-(4-hydroxyphenyl)acetate + O2 -> (4-hydroxyphenyl)pyruvate + H2O2; 2-hydroxy-2-(4-methoxyphenyl)acetate + O2 -> (4-methoxyphenyl)pyruvate + H2O2; 2-hydroxy-2-(4-methylphenyl)acetate + O2 -> (4-methylphenyl)pyruvate + H2O2; 2-hydroxy-2-(4-nitrophenyl)acetate + O2 -> (4-nitrophenyl)pyruvate + H2O2; L-alpha-hydroxy-beta-methylvalerate + O2 -> 3-methyl-2-oxopentanoate + H2O2; mechanism with little development of charge in the transition state, such as a transfer of hydride to the flavin N(5) position or a synchronous mechanism in which the alpha-C-H is formally abstracted as a H+ while the resulting charge is simultaneously neutralized by another event
Cofactors: FMN (flavin reduction is a direct measure of alpha-C-H bond breakage)
kcat: 6.6 s-1 for (S)-2-Hydroxy-2-phenylacetate (mutant A95G, pH 7.0, 25°C); 12 s-1 for L-alpha-hydroxy-beta-methylvalerate (mutant A95G, pH 7.0, 25°C)

Yorita, K.; Matsuoka, T.; Misaki, H.; Massey, V. Interaction of two arginine residues in lactate oxidase with the enzyme flavin conversion of FMN to 8-formyl-FMN (2000), Proc. Natl. Acad. Sci. USA, 97, 13039-13044 .
Organisms: Aerococcus viridans
Protein: Q44467
Substrates and products: L-lactate + O2 -> pyruvate + H2O2
KM: 0.029 mM for O2 (mutant R181K, pH 7.0, 25°C); 0.03 mM for O2 (mutant R181M, pH 7.0, 25°C); 0.16 mM for O2 (wild-type, pH 7.0, 25°C); 0.94 mM for L-lactate (wild-type, pH 7.0, 25°C); 7.5 mM for L-lactate (mutant R181K, pH 7.0, 25°C); 103 mM for L-lactate (mutant R181M, pH 7.0, 25°C)
Variants: R181K (mutation in conserved residue, efficiency of reduction of the oxidized flavin by L-lactate is greatly reduced); R181K/R268K (mutation in conserved residue, efficiency of reduction of the oxidized flavin by L-lactate is greatly reduced); R181M (mutation in conserved residue, efficiency of reduction of the oxidized flavin by L-lactate is greatly reduced); R268K (mutation in conserved residue, efficiency of reduction of the oxidized flavin by L-lactate is greatly reduced. Mutation also results in a slow conversion of the 8-CH3-substituent of FMN to yield 8-formyl-FMN)

Yorita, K.; Misaki, H.; Palfey, B.A.; Massey, V. On the interpretation of quantitative structure-function activity relationship data for lactate oxidase (2000), Proc. Natl. Acad. Sci. USA, 97, 2480-2485 .
Organisms: Aerococcus viridans
Protein: Q44467
Substrates and products: 2-hydroxy-2-phenylacetate + O2 -> phenylpyruvate + H2O2; L-lactate + O2 -> pyruvate + H2O2; a two-step equilibrium precedes the chemical reaction step, in which the second equilibrium step provides an upper limit to the rate with which the particular substrate or ligand is positioned with the flavin in the correct fashion. Results indicate development of significant negative charge in the transition states of the reactions. For reduction by substrate, the results are consistent either with a hydride transfer mechanism or with the carbanion mechanism, in which the substrate alpha-proton is abstracted by an enzyme base protected from exchange with solvent
Cofactors: FMN (removal of FMN and reconstitution of the apoprotein with 12 FMN derivatives with various substituents at the flavin 6- and 8-positions show an increase in the reduction rate constant with increasing redox potential, except that, with lactate, a limiting rate constant is obtained with flavins of high potential)

Stoisser, T.; Brunsteiner, M.; Wilson, D.K.; Nidetzky, B. Conformational flexibility related to enzyme activity evidence for a dynamic active-site gatekeeper function of Tyr(215) in Aerococcus viridans lactate oxidase (2016), Sci. Rep., 6, 27892 .
Organisms: Aerococcus viridans
Protein: Q44467
Substrates and products: (S)-lactate + O2 -> pyruvate + H2O2
KM: 0.024 mM for O2 (mutant Y215F, pH 6.5, 37°C); 0.051 mM for O2 (wild-type, pH 6.5, 37°C); 0.062 mM for O2 (mutant Y215H, pH 6.5, 37°C); 0.13 mM for (S)-lactate (mutant Y215F, pH 6.5, 37°C); 0.5 mM for (S)-lactate (wild-type, pH 6.5, 37°C); 0.52 mM for (S)-lactate (mutant Y215H, pH 6.5, 37°C)
kcat: 5 s-1 for (S)-lactate (mutant Y215H, pH 6.5, 37°C); 22 s-1 for (S)-lactate (mutant Y215F, pH 6.5, 37°C); 88 s-1 for (S)-lactate (wild-type, pH 6.5, 37°C)
kcat/KM: 9.61 mM-1 s-1 for (S)-lactate (mutant Y215H, pH 6.5, 37°C); 169 mM-1 s-1 for (S)-lactate (mutant Y215F, pH 6.5, 37°C); 176 mM-1 s-1 for (S)-lactate (wild-type, pH 6.5, 37°C)
Variants: Y215F (mutation in binding pocket, mutant shows slowed flavin reduction and oxidation by up to 33-fold. Pyruvate release is also decelerated and is the slowest step overall); Y215H Y215F (mutation in binding pocket, mutant shows slowed flavin reduction and oxidation by up to 33-fold. Pyruvate release is also decelerated)
Crystal structure: mutant Y215F in complex with pyruvate, to 2.6 A resolution. The hydrogen bond between the phenolic hydroxyl and the keto oxygen in pyruvate is replaced with a potentially stronger hydrophobic interaction between the phenylalanine and the methyl group of pyruvate. Residues 200 through 215 or 216 appear to be disordered

Biryukova, E.; Arinbasarova, A.; Medentsev, A. Synthesis of L-lactate oxidaze in yeast Yarrowia lipolytica during submerged cultivation (2017), Appl. Biochem. Microbiol., 53, 217-221 .
Organisms: Yarrowia lipolytica, Yarrowia lipolytica 585, Yarrowia lipolytica 645, Yarrowia lipolytica 646, Yarrowia lipolytica 655, Yarrowia lipolytica 667, Yarrowia lipolytica 668, Yarrowia lipolytica 672, Yarrowia lipolytica VKM Y-2373, Yarrowia lipolytica VKM Y-2378, Yarrowia lipolytica VKM Y-47
Natural substrates and products: (S)-lactate + O2 -> pyruvate + H2O2 [Yarrowia lipolytica, Yarrowia lipolytica VKM Y-47, Yarrowia lipolytica VKM Y-2378, Yarrowia lipolytica VKM Y-2373, Yarrowia lipolytica 655, Yarrowia lipolytica 672, Yarrowia lipolytica 667, Yarrowia lipolytica 668, Yarrowia lipolytica 585, Yarrowia lipolytica 645, Yarrowia lipolytica 646]
Substrates and products: (S)-lactate + O2 -> pyruvate + H2O2 (strict specificity to L-lactate. The enzyme does not oxidize fumarate, pyruvate, succinate, ascorbate, dihydroxyacetone, glycolate, D-lactate, D,L-2-hydroxybutyrate and D,L-alanine or D-serine) [Yarrowia lipolytica, Yarrowia lipolytica VKM Y-47, Yarrowia lipolytica VKM Y-2378, Yarrowia lipolytica VKM Y-2373, Yarrowia lipolytica 655, Yarrowia lipolytica 672, Yarrowia lipolytica 667, Yarrowia lipolytica 668, Yarrowia lipolytica 585, Yarrowia lipolytica 645, Yarrowia lipolytica 646]
Subunits: tetramer (4 * 50000-56000, danaturing PAGE) [Yarrowia lipolytica]
Molecular weight: 200000-230000 Da (gel filtration) [Yarrowia lipolytica]
pH optimum: 7-8.5 [Yarrowia lipolytica]

Hiraka, K.; Kojima, K.; Tsugawa, W.; Asano, R.; Ikebukuro, K.; Sode, K. Rational engineering of Aerococcus viridansl-lactate oxidase for the mediator modification to achieve quasi-direct electron transfer type lactate sensor (2020), Biosens. Bioelectron., 151, 111974 .
Organisms: Aerococcus viridans, Aerococcus viridans ATCC 11563
Protein: D4YFM2 [Aerococcus viridans, Aerococcus viridans ATCC 11563]
Substrates and products: (S)-lactate + O2 -> pyruvate + H2O2 [Aerococcus viridans, Aerococcus viridans ATCC 11563]
KM: 0.56 mM for (S)-lactate (pH 7.0, 25°C, wild-type enzyme) [Aerococcus viridans]
Variants: A96L (the mutant enzyme is more stable than the wild type enzyme and the N212K single mutant) [Aerococcus viridans]; A96L/N212K (the double mutant shows a drastic decrease compared with that of the wild type (0.16% using 20 mM L-lactate) and A96L mutant (1.9% using 20 mM L-lactate). The mutant enzyme is more stable than the wild type enzyme and the N212K single mutant. After modification by phenazine ethosulfate, the Ala96Leu/Asn212Lys double mutant shows the highest oxidation peak in the presence of L-lactate, whereas the electrodes with the phenazine ethosulfate-modified wild type or Ala96Leu mutant do not) [Aerococcus viridans]; N212K (mutant enzyme shows decreased oxidase activity) [Aerococcus viridans]
Application: diagnostics (L-lactate oxidase based lactate sensors are widely used for clinical diagnostics, sports medicine, and food quality control. Rational engineering of Aerococcus viridans L-lactate oxidase for the mediator modification to achieve quasi-direct electron transfer type lactate sensor) [Aerococcus viridans]; food industry (L-lactate oxidase based lactate sensors are widely used for clinical diagnostics, sports medicine, and food quality control. Rational engineering of Aerococcus viridans L-lactate oxidase for the mediator modification to achieve quasi-direct electron transfer type lactate sensor) [Aerococcus viridans]; medicine (L-lactate oxidase based lactate sensors are widely used for clinical diagnostics, sports medicine, and food quality control. Rational engineering of Aerococcus viridans L-lactate oxidase for the mediator modification to achieve quasi-direct electron transfer type lactate sensor) [Aerococcus viridans]
Names used: L-lactate oxidase [Aerococcus viridans]